Pathway figure: Working model for the signaling mechanisms that mediate the cellular functions of TRPM7 in pancreatic adenocarcinoma
Paper: TRPM7 and TRPM8 Ion Channels in Pancreatic Adenocarcinoma: Potential Roles as Cancer Biomarkers and Targets. Nelson S. Yee, et al. Scientifica (Cairo). 2012;2012:415158. PMC3820452, Figure 2
Candidate Homo sapiens genes, from OCR of the figure and alias matching: TRPM7, EGF, EGFR, PBK, SOCS3, STAT3

Caption: A working model for the signaling mechanisms that mediate the cellular functions of TRPM7 in pancreatic adenocarcinoma. Low intracellular level of Mg2+ or phosphatidylinositol-4,5-bis-phosphate (PIP2) activates the ion channel of TRPM7. Once activated, TRPM7 allows inflow of Mg2+ and/or Ca2+from the extracellular medium into the cytosol. The rise of intracellular Mg2+ leads to activation of intracellular reactions that result in cellular proliferation, survival, and migration. On the other hand, the Ca2+ influx leads to activation of Ca2+-sensitive phospholipase C (PLC) and hydrolysis of PIP2, thus providing negative feedback inhibition of TRPM7 activity. Hydrolysis of PIP2 produces inositol-1,4,5-triphosphate (IP3), which triggers intracellular Ca2+ release and produces diacylglycerol (DAG). The increased Ca2+ or DAG activates protein kinase C (PKC). PKC in turn activates RAF in the RAS/ERK pathway, leading to transcription of a variety of genes and resulting in cellular proliferation, survival, and migration.
